NOP13 (SGD:S000005119)
Organism: Saccharomyces cerevisiae S288C
Type: Gene Ontology causal activity model

Annotated activities:
- NOP13 has RNA binding [PMID 11452019]
- NOP13 has no recorded biological process [GO_REF:0000015]
Other statements:
- NOP13 (located in nucleolus) [PMID 22842922]
- NOP13 (located in nucleus) [PMID 22842922]
- NOP13 (part of preribosome) [PMID 17922018]